RBL2 (retinoblastoma-like 2 (p130))
Signalling relations curated in SPIKE. Organism: Homo sapiens.

Member of: E2F4-RBL2 (complex); p130*/E2F4/DP2*/_br_Sin3B/HDAC1/SUV39H1 (complex); RBL1/2 (family); RB Family (family)
Upstream: Foxos activates (+) RBL2 by transcription regulation [van der Horst 2007, PMID 17522590] [Tothova 2007, PMID 17254970]
Upstream: FOXO3 activates (+) RBL2 by transcription regulation [Kops 2002, PMID 11884591]
Downstream: RBL2 activates (+) E2F5 by physical interaction [Dimova 2005, PMID 15838517]
Downstream: RBL2 activates (+) E2F4 by physical interaction [Dimova 2005, PMID 15838517]
Downstream: RBL2 inhibits (-) CycA-Cdk2 by transcription regulation, acting on CCNA2. Generated from Curie catalysis cre312 and reaction () [Calzone 2008, PMID 18319725]
Downstream: RBL2 inhibits (-) CycE-Cdk2 by transcription regulation, acting on CCNE1. Generated from Curie catalysis cre311 and reaction () [Calzone 2008, PMID 18319725]
Interacts with: TAF1 (IP) [PMID 16713569]; DGKZ (Y2H) [PMID 17145710]; LIN54 (IP) [PMID 19725879]; ID2 [PMID 11034201]; RBBP8 (Y2H) [PMID 9721205, 10449734]; RINT1 (Y2H) [PMID 17470549]; HDAC1 [PMID 10969803]